Source: MetaCyc pathway diagram

Processes:
1. UDP-α-D-glucose + naringenin chalcone => UDP + H+ + chalcone 2'-O-glucoside
   catalysed by: chalcone 2'-O-glucosyltransferase

This is the pathway chalcone 2'-O-glucoside biosynthesis

Identifier: PWY-5339
